Reaction: acetyl-CoA (MNXM1104266) + gentamycin C2 (MNXM738025) = N3'-Acetylgentamicin C2 (MNXM168626) + CoA (MNXM727276)
Not balanced or not checked.
Compounds:
- acetyl-CoA (MNXM1104266; chebi:57288), C23H34N7O17P3S, charge -4, SMILES CC(=O)SCCNC(=O)CCNC(=O)[C@H](O)C(C)(C)COP(=O)([O-])OP(=O)([O-])OC[C@H]1O[C@@H](N2C=NC3=C2N=CN=C3N)[C@H](O)[C@@H]1OP(=O)([O-])[O-]
- gentamycin C2 (MNXM738025; chebi:28292), C20H41N5O7, charge 0, SMILES CN[C@@H]1[C@@H](O)[C@@H](O[C@H]2[C@@H](O)[C@H](O[C@H]3O[C@H]([C@@H](C)N)CC[C@H]3N)[C@@H](N)C[C@H]2N)OC[C@]1(C)O
- N3'-Acetylgentamicin C2 (MNXM168626; sabiorkM:26595)
- CoA (MNXM727276; chebi:57287), C21H32N7O16P3S, charge -4, SMILES CC(C)(COP(=O)([O-])OP(=O)([O-])OC[C@H]1O[C@@H](N2C=NC3=C2N=CN=C3N)[C@H](O)[C@@H]1OP(=O)([O-])[O-])[C@@H](O)C(=O)NCCC(=O)NCCS

The same reaction in each source database:
- SABIO-RK: Acetyl-CoA + Gentamicin C2 = Coenzyme A + N3'-Acetylgentamicin C2

Names: gentamicin 3-N-acetyltransferase
EC numbers: 2.3.1.60 (gentamicin 3-N-acetyltransferase)
Source identifiers: SABIO-RK 11469
MetaNetX MNXR130525
